polr3h (ZFIN:ZDB-GENE-040718-179)
GO-CAM causal activity model. Organism: Danio rerio.

Annotated activities:
- polr3h acts causally upstream of or within hematopoietic stem cell homeostasis [PMID 27151951]